Reaction: trans,trans-farnesyl-diphosphate diphosphohydrolase
KEGG reaction R08697
Also called: (2E,6E)-farnesyl-diphosphate diphosphohydrolase

## Equation
trans,trans-Farnesyl diphosphate + H2O <=> (2E,6E)-Farnesol + Diphosphate

## Compounds
H2O (C00001, H2O)
Diphosphate (C00013, H4P2O7)
trans,trans-Farnesyl diphosphate (C00448, C15H28O7P2)
(2E,6E)-Farnesol (C01126, C15H26O)

## Substrate-product pairs
trans,trans-Farnesyl diphosphate / (2E,6E)-Farnesol (RC00017)

## Pathways
Terpenoid backbone biosynthesis (map00900)
Sesquiterpenoid and triterpenoid biosynthesis (map00909)

## Enzymes
farnesyl diphosphatase (EC 3.1.7.6)

## Orthologs
acyclic sesquiterpene synthase (K15793)
